Epm2aip1 (MGI:MGI:1925031)
Organism: Mus musculus
Type: Gene Ontology causal activity model

Annotated activities:
- Epm2aip1 acts causally upstream of or within positive regulation of glycogen biosynthetic process [mutant phenotype: PMID 24142699]
- Epm2aip1 acts causally upstream of or within positive regulation of glycogen (starch) synthase activity (occurs in skeletal muscle) [mutant phenotype: PMID 24142699]
- Epm2aip1 acts causally upstream of or within response to insulin (occurs in liver) [mutant phenotype: PMID 24142699]
- Epm2aip1 acts causally upstream of or within positive regulation of glycogen (starch) synthase activity (occurs in liver) [mutant phenotype: PMID 24142699]
- Epm2aip1 has protein binding; input Gys1 [physical interaction: PMID 24142699]
Other statements:
- Epm2aip1 (located in cytoplasm) [direct assay: PMID 24142699]
- Epm2aip1 (located in cytoplasmic side of endoplasmic reticulum membrane) [direct assay: PMID 15102711]
- Epm2aip1 (located in nucleus (part of cell of skeletal muscle)) [direct assay: PMID 24142699]
- Epm2aip1 (located in nucleus (part of liver)) [direct assay: PMID 24142699]